Curated chemical-gene interactions, Comparative Toxicogenomics Database
Organism: Homo sapiens

Interactions in context:
- [CYP1A2 protein binds to and results in increased metabolism of Caffeine] which results in increased chemical synthesis of the compound (PMID 31132250)

Compound: 1,3,7-trimethyluric acid (MeSH C039222)
